Asparagine
Rattus norvegicus, Comparative Toxicogenomics Database, MeSH D001216

Interactions in context:
- [bafilomycin A1 co-treated with EGF protein] results in decreased abundance of Asparagine (PMID 22689575)
- Cycloheximide inhibits the reaction [[bafilomycin A1 co-treated with EGF protein] results in decreased abundance of Asparagine] (PMID 22689575)

Effects on cell and tissue processes:
- [Acetaminophen affects amino acid biosynthetic process] which results in decreased abundance of Asparagine, in Plasma (PMID 32479839)
- [bromobenzene affects amino acid biosynthetic process] which results in increased abundance of Asparagine, in Plasma (PMID 32479839)
- [methylmercuric chloride affects amino acid biosynthetic process] which results in increased abundance of Asparagine, in Feces (PMID 31918252)
- [Benzo(a)pyrene affects amino acid metabolic process] which results in increased abundance of Asparagine, in Lung (PMID 36736873)
- [Cisplatin affects amino acid metabolic process] which results in decreased abundance of Asparagine, in Serum (PMID 39182635)
- [Saccharin affects amino acid metabolic process] which results in decreased abundance of Asparagine, in Feces (PMID 35588986)
